Reaction: H+ + NADPH + O2 + Ethylenethiourea <-> H2O + NADP+ + Ethylenethiourea S-oxide (SABIO-RK)
MetaNetX Reaction: MNXR131473

Homo sapiens: flavin-containing monooxygenase (EC 1.14.13.8), FMO3 (P31513). Source: Identification and functional analysis of common human flavin-containing monooxygenase 3 genetic variants (PMID 17050781).
  - H+ + O2 + NADPH + Ethylenethiourea => H2O + Ethylenethiourea S-oxide + NADP+; tissue liver
  - O2 + H+ + Ethylenethiourea + NADPH => H2O + NADP+ + Ethylenethiourea S-oxide; tissue liver
  - H+ + Ethylenethiourea + O2 + NADPH => NADP+ + H2O + Ethylenethiourea S-oxide; tissue liver; rate law Michaelis-Menten; recombinant; pH 8.5; concentration(unknown compound) 0.04 to 0.5 mg/ml, kcat 0.605 ± 0.07 s^-1, concentration(Ethylenethiourea) 1e-05 to 0.0001 M, Km(Ethylenethiourea) 5.57e-05 ± 1.21e-05 M, kcat/Km(Ethylenethiourea) 1.083e+04 M^-1 s^-1, concentration(NADPH) 0.0001 M